4-amino-2-hydroxytoluene
Homo sapiens, Comparative Toxicogenomics Database, MeSH C538896

Interactions in context:
- NAT1 protein results in increased acetylation of 4-amino-2-hydroxytoluene (PMID 19100279)
